Equation: a sterol + a 1,2-diacyl-sn-glycerol = a sterol ester + a 1-acyl-sn-glycerol
Left side:
- a sterol [sterol]: CHEBI:15889; formula C19H31OR, charge 0; SMILES *C1CCC2C3CCC4CC(O)CCC4(C)C3CCC12C
- a 1,2-diacyl-sn-glycerol [1,2-diacyl-sn-glycerol]: CHEBI:17815; formula C5H6O5R2, charge 0; SMILES [1*]C(=O)OC[C@H](CO)OC([2*])=O
Right side:
- a sterol ester [sterol ester]: CHEBI:35915; formula C20H30O2R2, charge 0; SMILES *C(=O)OC1CCC2(C)C(CCC3C4CCC(*)C4(C)CCC32)C1
- a 1-acyl-sn-glycerol [1-acyl-sn-glycerol]: CHEBI:64683; formula C4H7O4R, charge 0; SMILES *C(=O)OC[C@@H](O)CO
Reaction SMILES (left to right): *C1CCC2C3CCC4CC(O)CCC4(C)C3CCC12C.[1*]C(=O)OC[C@H](CO)OC([2*])=O>>*C(=O)OC1CCC2(C)C(CCC3C4CCC(*)C4(C)CCC32)C1.*C(=O)OC[C@@H](O)CO
Status: approved, chemically balanced.

Literature: PMID:742884

Enzyme classification: EC 2.3.1.73, diacylglycerol--sterol O-acyltransferase
Gene Ontology function: GO:0047195 diacylglycerol-sterol O-acyltransferase activity
Cross-references: MetaCyc 2.3.1.73-RXN; KEGG R02693
Rhea entry RHEA:13301.
